Alkaloid biosynthesis in Malbranchea aurantiaca

Class: Alkaloid biosynthesis

Member: Flavin-dependent halogenase malA, gene malA, UniProt L0E155, EC 1.14.-.-
  (+)-premalbrancheamide + 2 FADH2 + 2 chloride + 2 O2 => (+)-malbrancheamide + 2 FAD + 4 H2O [RHEA:62296] PMID:28777910
  (+)-premalbrancheamide + FADH2 + chloride + O2 => (+)-malbrancheamide B + FAD + 2 H2O [RHEA:62308] PMID:28777910
  (+)-premalbrancheamide + FADH2 + chloride + O2 => (+)-isomalbrancheamide B + FAD + 2 H2O [RHEA:62320] PMID:28777910
  (+)-malbrancheamide B + FADH2 + chloride + O2 => (+)-malbrancheamide + FAD + 2 H2O [RHEA:62324] PMID:28777910
  (+)-isomalbrancheamide B + FADH2 + chloride + O2 => (+)-malbrancheamide + FAD + 2 H2O [RHEA:62328] PMID:28777910
  (+)-premalbrancheamide + bromide + FADH2 + O2 => (+)-malbrancheamide C + FAD + 2 H2O [RHEA:62340] PMID:28777910
  (+)-premalbrancheamide + bromide + FADH2 + O2 => (+)-isomalbrancheamide C + FAD + 2 H2O [RHEA:62724] PMID:28777910
  (+)-malbrancheamide B + bromide + FADH2 + O2 => (+)-malbrancheamide D + FAD + 2 H2O [RHEA:62728] PMID:28777910
  (+)-isomalbrancheamide B + bromide + FADH2 + O2 => (+)-isomalbrancheamide D + FAD + 2 H2O [RHEA:62732] PMID:28777910
  Cofactors: Zn(2+)
  Function: Flavin-dependent halogenase; part of the gene cluster that mediates the biosynthesis of malbrancheamide, a dichlorinated fungal indole alkaloid that belongs to a family of natural products containing a characteristic bicyclo[2.2.2]diazaoctane core (PubMed:23213353, PubMed:28777910, PubMed:31548667). The first step of malbrancheamide biosynthesis involves coupling of L-proline and L-tryptophan by malG, a bimodular NRPS, to produce L-Pro-L-Trp aldehyde through reductive offloading (PubMed:23213353, PubMed:31548667). This compound undergoes spontaneous cyclization and dehydration to give a dienamine which is reverse prenylated at C-2 by malE (PubMed:31548667). The other prenyltransferase present in the cluster, malB, displays modest activity, suggesting that may be a redundant gene in the pathway (PubMed:31548667). Subsequently, a [4+2] Diels-Alder cyclo-addition catalyzed by the bifunctional enzyme malC forms the characteristic bicyclo[2.2.2]diazaoctane ring of premalbrancheamid (PubMed:31548667). Finally, the flavin-dependent halogenase malA catalyzes the iterative dichlorination of the indole ring of premalbrancheamide to yield C-9 monochlorinated malbrancheamide B, C-8 monochlorinated isomalbrancheamide B, and dichlorinated malbrancheamide (PubMed:28777910, PubMed:31548667). MalA is also able to brominate premalbrancheamide at C-9 to yield malbrancheamide C, and, to a lesser extend, at C-8 to yield isomalbrancheamide C (PubMed:28777910). Finally, malA can brominate C-9 monochlorinated malbrancheamide B at C-8 to yield malbrancheamide D, or C-8 monochlorinated isomalbrancheamide B at C-9 to produce isomalbrancheamide D (PubMed:28777910).
  Evidence for the pathway: experimental (PMID:28777910)
Member: Short-chain dehydrogenase/reductase malC, gene malC, UniProt L0E4F8, EC 1.1.-.-
  1-hydroxy-3-{[2-(1,1-dimethylallyl)-indol-3-yl]methyl}-6H,7H,8H-5lambda(5)-pyrrolo[1,2-a]pyrazine + NADPH + H(+) => 1-hydroxy-3-{[2-(1,1-dimethylallyl)-indol-3-yl]methyl}-4H,6H,7H,8H-pyrrolo[1,2-a]pyrazine + NADP(+) [RHEA:62300] PMID:31548667
  1-hydroxy-3-{[2-(1,1-dimethylallyl)-indol-3-yl]methyl}-4H,6H,7H,8H-pyrrolo[1,2-a]pyrazine => (+)-premalbrancheamide [RHEA:62304] PMID:31548667
  Location: Membrane; Single-pass membrane protein
  Function: Short-chain dehydrogenase/reductase; part of the gene cluster that mediates the biosynthesis of malbrancheamide, a dichlorinated fungal indole alkaloid that belongs to a family of natural products containing a characteristic bicyclo[2.2.2]diazaoctane core (PubMed:23213353, PubMed:28777910, PubMed:31548667). The first step of malbrancheamide biosynthesis involves coupling of L-proline and L-tryptophan by malG, a bimodular NRPS, to produce L-Pro-L-Trp aldehyde through reductive offloading (PubMed:23213353, PubMed:31548667). This compound undergoes spontaneous cyclization and dehydration to give a dienamine which is reverse prenylated at C-2 by malE (PubMed:31548667). The other prenyltransferase present in the cluster, malB, displays modest activity, suggesting that may be a redundant gene in the pathway (PubMed:31548667). Subsequently, a [4+2] Diels-Alder cyclo-addition catalyzed by the bifunctional enzyme malC forms the characteristic bicyclo[2.2.2]diazaoctane ring of premalbrancheamid (PubMed:31548667). The first reaction catalyzed is a NADPH-dependent reduction reaction in which the nicotinamide cofactor is a stoichiometric reagent (PubMed:31548667). Either NADH or NADPH is effective as a cofactor (PubMed:31548667). NADP(+) is required for stereocontrolled formation of premalbrancheamide, however it does not appear to be required as a formal stoichiometric reagent because the second reaction performed by malC, the [4+2] cycloaddition, is a balanced chemical reaction without requirement for hydride transfer to balance the reaction (PubMed:31548667). Finally, the flavin-dependent halogenase malA catalyzes the iterative dichlorination of the indole ring of premalbrancheamide to yield C-9 monochlorinated malbrancheamide B, C-8 monochlorinated isomalbrancheamide B, and dichlorinated malbrancheamide (PubMed:28777910, PubMed:31548667). MalA is also able to brominate premalbrancheamide at C-9 to yield malbrancheamide C, and, to a lesser extend, at C-8 to yield isomalbrancheamide C (PubMed:28777910). Finally, malA can brominate C-9 monochlorinated malbrancheamide B at C-8 to yield malbrancheamide D, or C-8 monochlorinated isomalbrancheamide B at C-9 to produce isomalbrancheamide D (PubMed:28777910).
  Evidence for the pathway: experimental (PMID:31548667)
Member: Prenyltransferase malE, gene malE, UniProt L0E2P7, EC 2.5.1.-
  (S)-3-(indol-3-ylmethyl)-6,7,8,8a-tetrahydropyrrolo[1,2-a]pyrazin-1-one + dimethylallyl diphosphate => (S)-3-{[2-(1,1-dimethylallyl)-indol-3-yl]methyl}-6,7,8,8a-tetrahydropyrrolo[1,2-a]pyrazin-1-one + diphosphate [RHEA:62288] PMID:31548667
  1-hydroxy-3-(indol-3-ylmethyl)-6H,7H,8H-5lambda(5)-pyrrolo[1,2-a]pyrazine + dimethylallyl diphosphate => 1-hydroxy-3-{[2-(1,1-dimethylallyl)-indol-3-yl]methyl}-6H,7H,8H-5lambda(5)-pyrrolo[1,2-a]pyrazine + diphosphate [RHEA:62736] PMID:31548667
  Function: Prenyltransferase; part of the gene cluster that mediates the biosynthesis of malbrancheamide, a dichlorinated fungal indole alkaloid that belongs to a family of natural products containing a characteristic bicyclo[2.2.2]diazaoctane core (PubMed:23213353, PubMed:28777910, PubMed:31548667). The first step of malbrancheamide biosynthesis involves coupling of L-proline and L-tryptophan by malG, a bimodular NRPS, to produce L-Pro-L-Trp aldehyde through reductive offloading (PubMed:23213353, PubMed:31548667). This compound undergoes spontaneous cyclization and dehydration to give a dienamine which is reverse prenylated at C-2 by malE (PubMed:31548667). The other prenyltransferase present in the cluster, malB, displays modest activity, suggesting that may be a redundant gene in the pathway (PubMed:31548667). Subsequently, a [4+2] Diels-Alder cyclo-addition catalyzed by the bifunctional enzyme malC forms the characteristic bicyclo[2.2.2]diazaoctane ring of premalbrancheamid (PubMed:31548667). Finally, the flavin-dependent halogenase malA catalyzes the iterative dichlorination of the indole ring of premalbrancheamide to yield C-9 monochlorinated malbrancheamide B, C-8 monochlorinated isomalbrancheamide B, and dichlorinated malbrancheamide (PubMed:28777910, PubMed:31548667). MalA is also able to brominate premalbrancheamide at C-9 to yield malbrancheamide C, and, to a lesser extend, at C-8 to yield isomalbrancheamide C (PubMed:28777910). Finally, malA can brominate C-9 monochlorinated malbrancheamide B at C-8 to yield malbrancheamide D, or C-8 monochlorinated isomalbrancheamide B at C-9 to produce isomalbrancheamide D (PubMed:28777910).
  Evidence for the pathway: experimental (PMID:31548667)
